4-Coumarate (cpd00604) in ModelSEED biochemistry

formula C9H7O3, charge -1, mass 163.0; SMILES O=C([O-])/C=C/c1ccc(O)cc1; InChIKey NGSWKAQJJWESNS-ZZXKWVIFSA-M

Synonyms: (2E)-3-(4-hydroxyphenyl)acrylate; (2E)-3-(4-hydroxyphenyl)prop-2-enoate; (E)-4-coumarate; 4-Hydroxycinnamate; 4-Hydroxycinnamic acid; 4-hydroxycinnamate; 4-hydroxycinnamic acid; trans-p-hydroxycinnamate

KEGG C00811; MetaCyc COUMARATE; ChEBI 12876; BiGG T4hcinnm

Formed in:
- L-Tyrosine => NH3 + 4-Coumarate (rxn00530, EC 4.3.1.23, 4.3.1.25)
- NADPH + O2 + H+ + (E)-Cinnamate => H2O + NADP + 4-Coumarate (rxn01611, EC 1.14.13.11)
- H+ [outside] + 4-Coumarate [third compartment] <=> H+ [inside] + 4-Coumarate [inside] (rxn12400)
- 4-Coumarate [inside] <=> 4-Coumarate [outside] (rxn12812)
- HPL <=> H2O + 4-Coumarate (rxn13400, EC 4.2.1.-)
- (R)-3-(4-Hydroxyphenyl)lactate <=> H2O + 4-Coumarate (rxn15779, EC 4.2.1.-)
- NADPH + O2 + (E)-Cinnamate => NADP + 4-Coumarate (rxn31093)
- Phloretate + ETF-Oxidized <=> 4-Coumarate + ETF-Reduced (rxn46031)
- 4-Coumaroyl-CoA + (R)-3-(4-Hydroxyphenyl)lactate <=> 4-Coumarate + (R)-3-(4-hydroxyphenyl)lactoyl-CoA (rxn46948)
- O2 + (E)-Cinnamate + Reduced flavin <=> H2O + H+ + 4-Coumarate + Flavin (rxn47970, EC 1.14.14.91)
- O2 + (E)-Cinnamate + reduced [NADPH--hemoprotein reductase] <=> H2O + H+ + 4-Coumarate + oxidized [NADPH--hemoprotein reductase] (rxn48631)
- H+ + Phloretate + oxidized [electron-transfer flavoprotein] <=> 4-Coumarate + Reduced electron-transferring flavoprotein (rxn54774)
Consumed in:
- 2 H2O + NAD + 4-Coumarate => NADH + Acetate + 2 H+ + 4-Hydroxybenzoate (rxn00970)
- ATP + CoA + 4-Coumarate <=> PPi + AMP + 4-Coumaroyl-CoA (rxn01182, EC 6.2.1.12)
- O2 + 2 H+ + 4-Coumarate => H2O + Caffeate (rxn02116, EC 1.14.18.1)
- UDP-glucose + 4-Coumarate => UDP + H+ + 4-O-beta-D-Glucosyl-4-hydroxycinnamate (rxn02117, EC 2.4.1.126)
- H+ + 4-Coumarate => CO2 + 4-Vinylphenol (rxn02118, EC 4.1.1.-)
- 4-Coumarate => Caffeate (rxn07617, EC 1.14.13.-)
- 4-Coumarate => Naringin chalcone (rxn07813)
- O2 + 4-Coumarate => H2O + Caffeoquinone (rxn11971, EC 1.14.18.1)
- UDP-glucose + 4-Coumarate <=> UDP + p-Coumaroyl-D-glucose (rxn12175, EC 2.4.1.126)
- 4-Coumarate + UDP-GLUCOSE => UDP + H+ + 4-O-beta-D-Glucosyl-4-hydroxycinnamate (rxn17508, EC 2.4.1.126)
- NADPH + O2 + H+ + 4-Coumarate => H2O + NADP + Caffeate (rxn21324)
- H2O + 4-Coumarate <=> Acetate + p-Hydroxybenzaldehyde (rxn25201, EC 3.5.1.-)
- 4-Coumarate <=> 2,4-dihydroxycinnamate (rxn28461)
- NADPH + O2 + 4-Coumarate => NADP + Caffeate (rxn30774)
- H2O + 4-Coumarate => 2 H+ + 2',4'-Dihydroxycinnamic acid (rxn33335)
- O2 + 4-Coumarate + FADH2 => H2O + FAD + Caffeate (rxn41760)
- 4-Coumarate => 2',4'-Dihydroxycinnamic acid (rxn42889)
- O2 + 4-Coumarate + Reduced flavin <=> H2O + H+ + Caffeate + Flavin (rxn43159, EC 1.14.14.96)
- NH3 + 4-Coumarate <=> beta-Tyrosine (rxn46521)
- UDP-glucose + 4-Coumarate <=> UDP + 1-O-coumaroyl-beta-D-glucose (rxn57704)